Glycocholic Acid (part 1 of 11)
Homo sapiens, Comparative Toxicogenomics Database, MeSH D006000

Glycocholic Acid results in increased activity of protein:
- NR1H4 (PMID 17567710)

Interactions in context:
- [Glycochenodeoxycholic Acid co-treated with Deoxycholic Acid co-treated with Chenodeoxycholic Acid co-treated with Glycodeoxycholic Acid co-treated with Glycocholic Acid co-treated with Atazanavir Sulfate] results in decreased expression of ABCB1 mRNA (PMID 33819548)
- [Glycochenodeoxycholic Acid co-treated with Deoxycholic Acid co-treated with Chenodeoxycholic Acid co-treated with Glycodeoxycholic Acid co-treated with Glycocholic Acid co-treated with Tartrazine] results in decreased expression of ABCB1 mRNA (PMID 33819548)
- [6-hydroxy-5-((p- sulfophenyl)azo)-2-naphthalenesulfonic acid disodium salt co-treated with Glycochenodeoxycholic Acid co-treated with Deoxycholic Acid co-treated with Chenodeoxycholic Acid co-treated with Glycodeoxycholic Acid co-treated with Glycocholic Acid] results in increased expression of ABCB11 mRNA (PMID 34589561)
- ABCB11 protein affects the transport of Glycocholic Acid (PMID 15791618)
- [Glycochenodeoxycholic Acid co-treated with Deoxycholic Acid co-treated with Chenodeoxycholic Acid co-treated with Glycodeoxycholic Acid co-treated with Glycocholic Acid co-treated with 6-hydroxy-5-((p- sulfophenyl)azo)-2-naphthalenesulfonic acid disodium salt] results in increased expression of ABCB11 mRNA (PMID 33819548)
- [Glycochenodeoxycholic Acid co-treated with Deoxycholic Acid co-treated with Chenodeoxycholic Acid co-treated with Glycodeoxycholic Acid co-treated with Glycocholic Acid co-treated with Acetaminophen] results in decreased expression of ABCB11 mRNA (PMID 33819548)
- [Glycochenodeoxycholic Acid co-treated with Deoxycholic Acid co-treated with Chenodeoxycholic Acid co-treated with Glycodeoxycholic Acid co-treated with Glycocholic Acid co-treated with Triclosan] results in increased expression of ABCB11 mRNA (PMID 33819548)
- [Glycochenodeoxycholic Acid co-treated with Deoxycholic Acid co-treated with Chenodeoxycholic Acid co-treated with Glycodeoxycholic Acid co-treated with Glycocholic Acid] results in increased expression of ABCB11 mRNA (PMID 32152650, 33819548, 34589561)
- [Glycochenodeoxycholic Acid co-treated with Deoxycholic Acid co-treated with Chenodeoxycholic Acid co-treated with Glycodeoxycholic Acid co-treated with Glycocholic Acid co-treated with Acetaminophen] results in decreased expression of ABCB4 mRNA (PMID 33819548)
- [Glycochenodeoxycholic Acid co-treated with Deoxycholic Acid co-treated with Chenodeoxycholic Acid co-treated with Glycodeoxycholic Acid co-treated with Glycocholic Acid co-treated with Atazanavir Sulfate] results in decreased expression of ABCB4 mRNA (PMID 33819548)
- [Glycochenodeoxycholic Acid co-treated with Deoxycholic Acid co-treated with Chenodeoxycholic Acid co-treated with Glycodeoxycholic Acid co-treated with Glycocholic Acid co-treated with Cyclosporine] results in decreased expression of ABCB4 mRNA (PMID 33819548)
- [Glycochenodeoxycholic Acid co-treated with Deoxycholic Acid co-treated with Chenodeoxycholic Acid co-treated with Glycodeoxycholic Acid co-treated with Glycocholic Acid co-treated with nefazodone] results in increased expression of ABCB4 mRNA (PMID 33819548)
- [Glycochenodeoxycholic Acid co-treated with Deoxycholic Acid co-treated with Chenodeoxycholic Acid co-treated with Glycodeoxycholic Acid co-treated with Glycocholic Acid co-treated with Tartrazine] results in decreased expression of ABCB4 mRNA (PMID 33819548)
- [Glycochenodeoxycholic Acid co-treated with Deoxycholic Acid co-treated with Chenodeoxycholic Acid co-treated with Glycodeoxycholic Acid co-treated with Glycocholic Acid] results in increased expression of ABCB4 mRNA (PMID 33819548, 34589561)
- [Glycochenodeoxycholic Acid co-treated with Deoxycholic Acid co-treated with Chenodeoxycholic Acid co-treated with Glycodeoxycholic Acid co-treated with Glycocholic Acid co-treated with Acetaminophen] results in increased expression of ABCC1 mRNA (PMID 33819548)
- [Glycochenodeoxycholic Acid co-treated with Deoxycholic Acid co-treated with Chenodeoxycholic Acid co-treated with Glycodeoxycholic Acid co-treated with Glycocholic Acid co-treated with Tartrazine] results in increased expression of ABCC1 mRNA (PMID 33819548)
- Glycocholic Acid inhibits the reaction [ABCC1 protein results in increased export of 2',7'-bis-(carboxypropyl)-5(6)-carboxyfluorescein] (PMID 16101123)
- [Triclosan co-treated with Glycochenodeoxycholic Acid co-treated with Deoxycholic Acid co-treated with Chenodeoxycholic Acid co-treated with Glycodeoxycholic Acid co-treated with Glycocholic Acid] results in increased expression of ABCC11 mRNA (PMID 34589561)
- [Glycochenodeoxycholic Acid co-treated with Deoxycholic Acid co-treated with Chenodeoxycholic Acid co-treated with Glycodeoxycholic Acid co-treated with Glycocholic Acid co-treated with 6-hydroxy-5-((p- sulfophenyl)azo)-2-naphthalenesulfonic acid disodium salt] results in increased expression of ABCC2 mRNA (PMID 33819548)
- [Glycochenodeoxycholic Acid co-treated with Deoxycholic Acid co-treated with Chenodeoxycholic Acid co-treated with Glycodeoxycholic Acid co-treated with Glycocholic Acid co-treated with Acetaminophen] results in decreased expression of ABCC2 mRNA (PMID 33819548)
- [Glycochenodeoxycholic Acid co-treated with Deoxycholic Acid co-treated with Chenodeoxycholic Acid co-treated with Glycodeoxycholic Acid co-treated with Glycocholic Acid co-treated with Tartrazine] results in decreased expression of ABCC2 mRNA (PMID 33819548)
- [Cyclosporine co-treated with Glycochenodeoxycholic Acid co-treated with Deoxycholic Acid co-treated with Chenodeoxycholic Acid co-treated with Glycodeoxycholic Acid co-treated with Glycocholic Acid] results in decreased expression of ABCC3 mRNA (PMID 32152650)
- [Glycochenodeoxycholic Acid co-treated with Deoxycholic Acid co-treated with Chenodeoxycholic Acid co-treated with Glycodeoxycholic Acid co-treated with Glycocholic Acid co-treated with 6-hydroxy-5-((p- sulfophenyl)azo)-2-naphthalenesulfonic acid disodium salt] results in decreased expression of ABCC3 mRNA (PMID 33819548)
- [Glycochenodeoxycholic Acid co-treated with Deoxycholic Acid co-treated with Chenodeoxycholic Acid co-treated with Glycodeoxycholic Acid co-treated with Glycocholic Acid co-treated with Acetaminophen] results in decreased expression of ABCC3 mRNA (PMID 33819548)
- [Glycochenodeoxycholic Acid co-treated with Deoxycholic Acid co-treated with Chenodeoxycholic Acid co-treated with Glycodeoxycholic Acid co-treated with Glycocholic Acid co-treated with Tartrazine] results in decreased expression of ABCC3 mRNA (PMID 33819548)
- [nefazodone co-treated with Glycochenodeoxycholic Acid co-treated with Deoxycholic Acid co-treated with Chenodeoxycholic Acid co-treated with Glycodeoxycholic Acid co-treated with Glycocholic Acid] results in decreased expression of ABCC3 mRNA (PMID 32152650)
- [Glycochenodeoxycholic Acid co-treated with Deoxycholic Acid co-treated with Chenodeoxycholic Acid co-treated with Glycodeoxycholic Acid co-treated with Glycocholic Acid co-treated with Acetaminophen] results in increased expression of ABCC4 mRNA (PMID 33819548)
- [Glycochenodeoxycholic Acid co-treated with Deoxycholic Acid co-treated with Chenodeoxycholic Acid co-treated with Glycodeoxycholic Acid co-treated with Glycocholic Acid co-treated with Tartrazine] results in increased expression of ABCC4 mRNA (PMID 33819548)
- [Glycochenodeoxycholic Acid co-treated with Deoxycholic Acid co-treated with Chenodeoxycholic Acid co-treated with Glycodeoxycholic Acid co-treated with Glycocholic Acid co-treated with Triclosan] results in increased expression of ABCC4 mRNA (PMID 33819548)
- [nefazodone co-treated with Glycochenodeoxycholic Acid co-treated with Deoxycholic Acid co-treated with Chenodeoxycholic Acid co-treated with Glycodeoxycholic Acid co-treated with Glycocholic Acid] results in increased expression of ABCC4 mRNA (PMID 32152650)
- [6-hydroxy-5-((p- sulfophenyl)azo)-2-naphthalenesulfonic acid disodium salt co-treated with Glycochenodeoxycholic Acid co-treated with Deoxycholic Acid co-treated with Chenodeoxycholic Acid co-treated with Glycodeoxycholic Acid co-treated with Glycocholic Acid] results in increased expression of ABCG1 mRNA (PMID 34589561)
- [Glycochenodeoxycholic Acid co-treated with Deoxycholic Acid co-treated with Chenodeoxycholic Acid co-treated with Glycodeoxycholic Acid co-treated with Glycocholic Acid co-treated with 6-hydroxy-5-((p- sulfophenyl)azo)-2-naphthalenesulfonic acid disodium salt] results in increased expression of ABCG2 mRNA (PMID 33819548)
- [Glycochenodeoxycholic Acid co-treated with Deoxycholic Acid co-treated with Chenodeoxycholic Acid co-treated with Glycodeoxycholic Acid co-treated with Glycocholic Acid co-treated with Atazanavir Sulfate] results in increased expression of ABCG2 mRNA (PMID 33819548)
- [Glycochenodeoxycholic Acid co-treated with Deoxycholic Acid co-treated with Chenodeoxycholic Acid co-treated with Glycodeoxycholic Acid co-treated with Glycocholic Acid co-treated with Cyclosporine] results in increased expression of ABCG2 mRNA (PMID 33819548)
- [Glycochenodeoxycholic Acid co-treated with Deoxycholic Acid co-treated with Chenodeoxycholic Acid co-treated with Glycodeoxycholic Acid co-treated with Glycocholic Acid co-treated with nefazodone] results in increased expression of ABCG2 mRNA (PMID 33819548)
- [Glycochenodeoxycholic Acid co-treated with Deoxycholic Acid co-treated with Chenodeoxycholic Acid co-treated with Glycodeoxycholic Acid co-treated with Glycocholic Acid co-treated with Tartrazine] results in decreased expression of ABCG2 mRNA (PMID 33819548)
- [Glycochenodeoxycholic Acid co-treated with Deoxycholic Acid co-treated with Chenodeoxycholic Acid co-treated with Glycodeoxycholic Acid co-treated with Glycocholic Acid co-treated with Acetaminophen] results in decreased expression of ABCG5 mRNA (PMID 33819548)
- [Glycochenodeoxycholic Acid co-treated with Deoxycholic Acid co-treated with Chenodeoxycholic Acid co-treated with Glycodeoxycholic Acid co-treated with Glycocholic Acid co-treated with Atazanavir Sulfate] results in decreased expression of ABCG5 mRNA (PMID 33819548)
- [Glycochenodeoxycholic Acid co-treated with Deoxycholic Acid co-treated with Chenodeoxycholic Acid co-treated with Glycodeoxycholic Acid co-treated with Glycocholic Acid co-treated with Cyclosporine] results in decreased expression of ABCG5 mRNA (PMID 33819548)
- [Glycochenodeoxycholic Acid co-treated with Deoxycholic Acid co-treated with Chenodeoxycholic Acid co-treated with Glycodeoxycholic Acid co-treated with Glycocholic Acid co-treated with nefazodone] results in decreased expression of ABCG5 mRNA (PMID 33819548)
- [Glycochenodeoxycholic Acid co-treated with Deoxycholic Acid co-treated with Chenodeoxycholic Acid co-treated with Glycodeoxycholic Acid co-treated with Glycocholic Acid co-treated with Tartrazine] results in decreased expression of ABCG5 mRNA (PMID 33819548)
- [Glycochenodeoxycholic Acid co-treated with Deoxycholic Acid co-treated with Chenodeoxycholic Acid co-treated with Glycodeoxycholic Acid co-treated with Glycocholic Acid co-treated with 6-hydroxy-5-((p- sulfophenyl)azo)-2-naphthalenesulfonic acid disodium salt] results in decreased expression of ABCG8 mRNA (PMID 33819548)
- [Glycochenodeoxycholic Acid co-treated with Deoxycholic Acid co-treated with Chenodeoxycholic Acid co-treated with Glycodeoxycholic Acid co-treated with Glycocholic Acid co-treated with Acetaminophen] results in decreased expression of ABCG8 mRNA (PMID 33819548)
- [Glycochenodeoxycholic Acid co-treated with Deoxycholic Acid co-treated with Chenodeoxycholic Acid co-treated with Glycodeoxycholic Acid co-treated with Glycocholic Acid co-treated with Atazanavir Sulfate] results in decreased expression of ABCG8 mRNA (PMID 33819548)
- [Glycochenodeoxycholic Acid co-treated with Deoxycholic Acid co-treated with Chenodeoxycholic Acid co-treated with Glycodeoxycholic Acid co-treated with Glycocholic Acid co-treated with Cyclosporine] results in decreased expression of ABCG8 mRNA (PMID 33819548)
- [Glycochenodeoxycholic Acid co-treated with Deoxycholic Acid co-treated with Chenodeoxycholic Acid co-treated with Glycodeoxycholic Acid co-treated with Glycocholic Acid co-treated with nefazodone] results in decreased expression of ABCG8 mRNA (PMID 33819548)
- [Glycochenodeoxycholic Acid co-treated with Deoxycholic Acid co-treated with Chenodeoxycholic Acid co-treated with Glycodeoxycholic Acid co-treated with Glycocholic Acid co-treated with Tartrazine] results in decreased expression of ABCG8 mRNA (PMID 33819548)
- [Triclosan co-treated with Glycochenodeoxycholic Acid co-treated with Deoxycholic Acid co-treated with Chenodeoxycholic Acid co-treated with Glycodeoxycholic Acid co-treated with Glycocholic Acid] results in decreased expression of ACOT12 mRNA (PMID 34589561)
- [Glycochenodeoxycholic Acid co-treated with Deoxycholic Acid co-treated with Chenodeoxycholic Acid co-treated with Glycodeoxycholic Acid co-treated with Glycocholic Acid co-treated with Acetaminophen] results in decreased expression of ACSL1 mRNA (PMID 33819548)
- [Glycochenodeoxycholic Acid co-treated with Deoxycholic Acid co-treated with Chenodeoxycholic Acid co-treated with Glycodeoxycholic Acid co-treated with Glycocholic Acid co-treated with Atazanavir Sulfate] results in decreased expression of ACSL1 mRNA (PMID 33819548)
- [Glycochenodeoxycholic Acid co-treated with Deoxycholic Acid co-treated with Chenodeoxycholic Acid co-treated with Glycodeoxycholic Acid co-treated with Glycocholic Acid co-treated with Cyclosporine] results in decreased expression of ACSL1 mRNA (PMID 33819548)
- [Glycochenodeoxycholic Acid co-treated with Deoxycholic Acid co-treated with Chenodeoxycholic Acid co-treated with Glycodeoxycholic Acid co-treated with Glycocholic Acid co-treated with nefazodone] results in decreased expression of ACSL1 mRNA (PMID 33819548)
- [Acetaminophen co-treated with Glycochenodeoxycholic Acid co-treated with Deoxycholic Acid co-treated with Chenodeoxycholic Acid co-treated with Glycodeoxycholic Acid co-treated with Glycocholic Acid] results in decreased expression of ACSM2A mRNA (PMID 34589561)
- [Tartrazine co-treated with Glycochenodeoxycholic Acid co-treated with Deoxycholic Acid co-treated with Chenodeoxycholic Acid co-treated with Glycodeoxycholic Acid co-treated with Glycocholic Acid] results in decreased expression of ACSM2A mRNA (PMID 34589561)
- [Triclosan co-treated with Glycochenodeoxycholic Acid co-treated with Deoxycholic Acid co-treated with Chenodeoxycholic Acid co-treated with Glycodeoxycholic Acid co-treated with Glycocholic Acid] results in decreased expression of ACSM3 mRNA (PMID 34589561)
- [Glycochenodeoxycholic Acid co-treated with Deoxycholic Acid co-treated with Chenodeoxycholic Acid co-treated with Glycodeoxycholic Acid co-treated with Glycocholic Acid co-treated with 6-hydroxy-5-((p- sulfophenyl)azo)-2-naphthalenesulfonic acid disodium salt] results in increased expression of ADGRG1 mRNA (PMID 33819548)
- [Glycochenodeoxycholic Acid co-treated with Deoxycholic Acid co-treated with Chenodeoxycholic Acid co-treated with Glycodeoxycholic Acid co-treated with Glycocholic Acid co-treated with Atazanavir Sulfate] results in increased expression of ADGRG1 mRNA (PMID 33819548)
- [Glycochenodeoxycholic Acid co-treated with Deoxycholic Acid co-treated with Chenodeoxycholic Acid co-treated with Glycodeoxycholic Acid co-treated with Glycocholic Acid co-treated with Cyclosporine] results in increased expression of ADGRG1 mRNA (PMID 33819548)
- [Glycochenodeoxycholic Acid co-treated with Deoxycholic Acid co-treated with Chenodeoxycholic Acid co-treated with Glycodeoxycholic Acid co-treated with Glycocholic Acid co-treated with nefazodone] results in increased expression of ADGRG1 mRNA (PMID 33819548)
- [Glycochenodeoxycholic Acid co-treated with Deoxycholic Acid co-treated with Chenodeoxycholic Acid co-treated with Glycodeoxycholic Acid co-treated with Glycocholic Acid co-treated with Tartrazine] results in increased expression of ADGRG1 mRNA (PMID 33819548)
- [Glycochenodeoxycholic Acid co-treated with Deoxycholic Acid co-treated with Chenodeoxycholic Acid co-treated with Glycodeoxycholic Acid co-treated with Glycocholic Acid] results in increased expression of ADGRG1 mRNA (PMID 33819548)
- [Acetaminophen co-treated with Glycochenodeoxycholic Acid co-treated with Deoxycholic Acid co-treated with Chenodeoxycholic Acid co-treated with Glycodeoxycholic Acid co-treated with Glycocholic Acid] results in decreased expression of ADH1A mRNA (PMID 34589561)
- [Tartrazine co-treated with Glycochenodeoxycholic Acid co-treated with Deoxycholic Acid co-treated with Chenodeoxycholic Acid co-treated with Glycodeoxycholic Acid co-treated with Glycocholic Acid] results in decreased expression of ADH1A mRNA (PMID 34589561)
- [Acetaminophen co-treated with Glycochenodeoxycholic Acid co-treated with Deoxycholic Acid co-treated with Chenodeoxycholic Acid co-treated with Glycodeoxycholic Acid co-treated with Glycocholic Acid] results in decreased expression of ADH1B mRNA (PMID 34589561)
- [Triclosan co-treated with Glycochenodeoxycholic Acid co-treated with Deoxycholic Acid co-treated with Chenodeoxycholic Acid co-treated with Glycodeoxycholic Acid co-treated with Glycocholic Acid] results in decreased expression of ADH1B mRNA (PMID 34589561)
- [Glycochenodeoxycholic Acid co-treated with Deoxycholic Acid co-treated with Chenodeoxycholic Acid co-treated with Glycodeoxycholic Acid co-treated with Glycocholic Acid co-treated with 6-hydroxy-5-((p- sulfophenyl)azo)-2-naphthalenesulfonic acid disodium salt] results in decreased expression of ADH1C mRNA (PMID 33819548)
- [Glycochenodeoxycholic Acid co-treated with Deoxycholic Acid co-treated with Chenodeoxycholic Acid co-treated with Glycodeoxycholic Acid co-treated with Glycocholic Acid co-treated with Acetaminophen] results in decreased expression of ADH1C mRNA (PMID 33819548)
- [Glycochenodeoxycholic Acid co-treated with Deoxycholic Acid co-treated with Chenodeoxycholic Acid co-treated with Glycodeoxycholic Acid co-treated with Glycocholic Acid co-treated with Atazanavir Sulfate] results in decreased expression of ADH1C mRNA (PMID 33819548)
- [Glycochenodeoxycholic Acid co-treated with Deoxycholic Acid co-treated with Chenodeoxycholic Acid co-treated with Glycodeoxycholic Acid co-treated with Glycocholic Acid co-treated with Cyclosporine] results in decreased expression of ADH1C mRNA (PMID 33819548)
- [Glycochenodeoxycholic Acid co-treated with Deoxycholic Acid co-treated with Chenodeoxycholic Acid co-treated with Glycodeoxycholic Acid co-treated with Glycocholic Acid co-treated with nefazodone] results in decreased expression of ADH1C mRNA (PMID 33819548)
- [Glycochenodeoxycholic Acid co-treated with Deoxycholic Acid co-treated with Chenodeoxycholic Acid co-treated with Glycodeoxycholic Acid co-treated with Glycocholic Acid co-treated with Tartrazine] results in decreased expression of ADH1C mRNA (PMID 33819548)
- [Glycochenodeoxycholic Acid co-treated with Deoxycholic Acid co-treated with Chenodeoxycholic Acid co-treated with Glycodeoxycholic Acid co-treated with Glycocholic Acid] results in decreased expression of ADH1C mRNA (PMID 33819548, 34589561)
- [Triclosan co-treated with Glycochenodeoxycholic Acid co-treated with Deoxycholic Acid co-treated with Chenodeoxycholic Acid co-treated with Glycodeoxycholic Acid co-treated with Glycocholic Acid] results in decreased expression of ADH1C mRNA (PMID 34589561)
- [6-hydroxy-5-((p- sulfophenyl)azo)-2-naphthalenesulfonic acid disodium salt co-treated with Glycochenodeoxycholic Acid co-treated with Deoxycholic Acid co-treated with Chenodeoxycholic Acid co-treated with Glycodeoxycholic Acid co-treated with Glycocholic Acid] results in decreased expression of ADH4 mRNA (PMID 34589561)
- [Acetaminophen co-treated with Glycochenodeoxycholic Acid co-treated with Deoxycholic Acid co-treated with Chenodeoxycholic Acid co-treated with Glycodeoxycholic Acid co-treated with Glycocholic Acid] results in decreased expression of ADH4 mRNA (PMID 34589561)
- [Glycochenodeoxycholic Acid co-treated with Deoxycholic Acid co-treated with Chenodeoxycholic Acid co-treated with Glycodeoxycholic Acid co-treated with Glycocholic Acid co-treated with 6-hydroxy-5-((p- sulfophenyl)azo)-2-naphthalenesulfonic acid disodium salt] results in decreased expression of ADH4 mRNA (PMID 33819548)
- [Glycochenodeoxycholic Acid co-treated with Deoxycholic Acid co-treated with Chenodeoxycholic Acid co-treated with Glycodeoxycholic Acid co-treated with Glycocholic Acid co-treated with Acetaminophen] results in decreased expression of ADH4 mRNA (PMID 33819548)
- [Glycochenodeoxycholic Acid co-treated with Deoxycholic Acid co-treated with Chenodeoxycholic Acid co-treated with Glycodeoxycholic Acid co-treated with Glycocholic Acid co-treated with Atazanavir Sulfate] results in decreased expression of ADH4 mRNA (PMID 33819548)
- [Glycochenodeoxycholic Acid co-treated with Deoxycholic Acid co-treated with Chenodeoxycholic Acid co-treated with Glycodeoxycholic Acid co-treated with Glycocholic Acid co-treated with Cyclosporine] results in decreased expression of ADH4 mRNA (PMID 33819548)
- [Glycochenodeoxycholic Acid co-treated with Deoxycholic Acid co-treated with Chenodeoxycholic Acid co-treated with Glycodeoxycholic Acid co-treated with Glycocholic Acid co-treated with nefazodone] results in decreased expression of ADH4 mRNA (PMID 33819548)
- [Glycochenodeoxycholic Acid co-treated with Deoxycholic Acid co-treated with Chenodeoxycholic Acid co-treated with Glycodeoxycholic Acid co-treated with Glycocholic Acid co-treated with Tartrazine] results in decreased expression of ADH4 mRNA (PMID 33819548)
- [Glycochenodeoxycholic Acid co-treated with Deoxycholic Acid co-treated with Chenodeoxycholic Acid co-treated with Glycodeoxycholic Acid co-treated with Glycocholic Acid] results in decreased expression of ADH4 mRNA (PMID 33819548, 34589561)
- [Tartrazine co-treated with Glycochenodeoxycholic Acid co-treated with Deoxycholic Acid co-treated with Chenodeoxycholic Acid co-treated with Glycodeoxycholic Acid co-treated with Glycocholic Acid] results in decreased expression of ADH4 mRNA (PMID 34589561)
- [Triclosan co-treated with Glycochenodeoxycholic Acid co-treated with Deoxycholic Acid co-treated with Chenodeoxycholic Acid co-treated with Glycodeoxycholic Acid co-treated with Glycocholic Acid] results in decreased expression of ADH4 mRNA (PMID 34589561)
- [Glycochenodeoxycholic Acid co-treated with Deoxycholic Acid co-treated with Chenodeoxycholic Acid co-treated with Glycodeoxycholic Acid co-treated with Glycocholic Acid co-treated with 6-hydroxy-5-((p- sulfophenyl)azo)-2-naphthalenesulfonic acid disodium salt] results in decreased expression of ADH6 mRNA (PMID 33819548)
- [Glycochenodeoxycholic Acid co-treated with Deoxycholic Acid co-treated with Chenodeoxycholic Acid co-treated with Glycodeoxycholic Acid co-treated with Glycocholic Acid co-treated with Acetaminophen] results in decreased expression of ADH6 mRNA (PMID 33819548)
- [Glycochenodeoxycholic Acid co-treated with Deoxycholic Acid co-treated with Chenodeoxycholic Acid co-treated with Glycodeoxycholic Acid co-treated with Glycocholic Acid co-treated with Atazanavir Sulfate] results in decreased expression of ADH6 mRNA (PMID 33819548)
- [Glycochenodeoxycholic Acid co-treated with Deoxycholic Acid co-treated with Chenodeoxycholic Acid co-treated with Glycodeoxycholic Acid co-treated with Glycocholic Acid co-treated with Cyclosporine] results in decreased expression of ADH6 mRNA (PMID 33819548)
- [Glycochenodeoxycholic Acid co-treated with Deoxycholic Acid co-treated with Chenodeoxycholic Acid co-treated with Glycodeoxycholic Acid co-treated with Glycocholic Acid co-treated with nefazodone] results in decreased expression of ADH6 mRNA (PMID 33819548)
- [Glycochenodeoxycholic Acid co-treated with Deoxycholic Acid co-treated with Chenodeoxycholic Acid co-treated with Glycodeoxycholic Acid co-treated with Glycocholic Acid co-treated with Tartrazine] results in decreased expression of ADH6 mRNA (PMID 33819548)
- [Glycochenodeoxycholic Acid co-treated with Deoxycholic Acid co-treated with Chenodeoxycholic Acid co-treated with Glycodeoxycholic Acid co-treated with Glycocholic Acid] results in decreased expression of ADH6 mRNA (PMID 33819548)
- [6-hydroxy-5-((p- sulfophenyl)azo)-2-naphthalenesulfonic acid disodium salt co-treated with Glycochenodeoxycholic Acid co-treated with Deoxycholic Acid co-treated with Chenodeoxycholic Acid co-treated with Glycodeoxycholic Acid co-treated with Glycocholic Acid] results in decreased expression of AFM mRNA (PMID 34589561)
- [Acetaminophen co-treated with Glycochenodeoxycholic Acid co-treated with Deoxycholic Acid co-treated with Chenodeoxycholic Acid co-treated with Glycodeoxycholic Acid co-treated with Glycocholic Acid] results in decreased expression of AFM mRNA (PMID 34589561)
- [Tartrazine co-treated with Glycochenodeoxycholic Acid co-treated with Deoxycholic Acid co-treated with Chenodeoxycholic Acid co-treated with Glycodeoxycholic Acid co-treated with Glycocholic Acid] results in decreased expression of AFM mRNA (PMID 34589561)
- [Glycochenodeoxycholic Acid co-treated with Deoxycholic Acid co-treated with Chenodeoxycholic Acid co-treated with Glycodeoxycholic Acid co-treated with Glycocholic Acid] results in decreased expression of AGXT2 mRNA (PMID 34589561)
- [6-hydroxy-5-((p- sulfophenyl)azo)-2-naphthalenesulfonic acid disodium salt co-treated with Glycochenodeoxycholic Acid co-treated with Deoxycholic Acid co-treated with Chenodeoxycholic Acid co-treated with Glycodeoxycholic Acid co-treated with Glycocholic Acid] results in decreased expression of AHSG mRNA (PMID 34589561)
- [Acetaminophen co-treated with Glycochenodeoxycholic Acid co-treated with Deoxycholic Acid co-treated with Chenodeoxycholic Acid co-treated with Glycodeoxycholic Acid co-treated with Glycocholic Acid] results in decreased expression of AHSG mRNA (PMID 34589561)
- [Tartrazine co-treated with Glycochenodeoxycholic Acid co-treated with Deoxycholic Acid co-treated with Chenodeoxycholic Acid co-treated with Glycodeoxycholic Acid co-treated with Glycocholic Acid] results in decreased expression of AHSG mRNA (PMID 34589561)
- [Cyclosporine co-treated with Glycochenodeoxycholic Acid co-treated with Deoxycholic Acid co-treated with Chenodeoxycholic Acid co-treated with Glycodeoxycholic Acid co-treated with Glycocholic Acid] results in decreased expression of AKR1A1 mRNA (PMID 32152650)
- [6-hydroxy-5-((p- sulfophenyl)azo)-2-naphthalenesulfonic acid disodium salt co-treated with Glycochenodeoxycholic Acid co-treated with Deoxycholic Acid co-treated with Chenodeoxycholic Acid co-treated with Glycodeoxycholic Acid co-treated with Glycocholic Acid] results in increased expression of AKR1C1 mRNA (PMID 34589561)
- [Tartrazine co-treated with Glycochenodeoxycholic Acid co-treated with Deoxycholic Acid co-treated with Chenodeoxycholic Acid co-treated with Glycodeoxycholic Acid co-treated with Glycocholic Acid] results in increased expression of AKR1C1 mRNA (PMID 34589561)
- [Glycochenodeoxycholic Acid co-treated with Deoxycholic Acid co-treated with Chenodeoxycholic Acid co-treated with Glycodeoxycholic Acid co-treated with Glycocholic Acid co-treated with 6-hydroxy-5-((p- sulfophenyl)azo)-2-naphthalenesulfonic acid disodium salt] results in decreased expression of AKR1C4 mRNA (PMID 33819548)
